MNXR148169: 1-alkyl-2-acetyl-sn-glycero-3-phosphate phosphohydrolase

Reaction: a 1-O-alkyl-2-acetyl-sn-glycerol (MNXM730083) + phosphate (MNXM9) = a 1-O-alkyl-2-acetyl-sn-glycerol 3-phosphate (MNXM733110) + H2O (WATER)
Not balanced or not checked.
Compounds:
- a 1-O-alkyl-2-acetyl-sn-glycerol (MNXM730083; chebi:16291), C5H9O4*, charge 0, SMILES [*]OC[C@H](CO)OC(C)=O
- phosphate (MNXM9; chebi:43474), HO4P, charge -2, SMILES [H]OP(=O)([O-])[O-]
- a 1-O-alkyl-2-acetyl-sn-glycerol 3-phosphate (MNXM733110; chebi:58191), C5H8O7P*, charge -2, SMILES [*]OC[C@H](COP(=O)([O-])[O-])OC(C)=O
- H2O (WATER; mnx:WATER), H2O, charge 0, SMILES [H]O[H]
EC numbers: 3.1.3.59 (alkylacetylglycerophosphatase)

The same reaction in each source database:
- KEGG R03454 (1-alkyl-2-acetyl-sn-glycero-3-phosphate phosphohydrolase): 2-Acetyl-1-alkyl-sn-glycero-3-phosphate + H2O <=> 1-Alkyl-2-acetyl-sn-glycerol + Orthophosphate
- Rhea 18221: a 1-O-alkyl-2-acetyl-sn-glycerol 3-phosphate + H2O = a 1-O-alkyl-2-acetyl-sn-glycerol + phosphate
